MMS19 (Homo sapiens): relations recorded in Comparative Toxicogenomics Database
Gene-to-gene relations here were derived automatically, often by joining two papers through a shared chemical. They need not mean that one gene acts on the other.

MMS19 has its expression controlled by TP53 [PMID 15016801].
MMS19 has its state changed by OGA.
MMS19 is affected by 2,2',4,4'-Tetrabromodiphenyl ether [PMID 31675489]; 5-fluorouracil; Arsenic [PMID 18414638]; Bisphenol B [PMID 34186270]; Selenium [PMID 19244175]; Vitamin E [PMID 19244175]; acrylamide [PMID 32763439]; aflatoxin B1 [PMID 27153756]; all-trans-retinoic acid [PMID 33167477]; benzo[a]pyrene [PMID 27901495]; bisphenol A [PMID 31601247, 34186270]; bisphenol F [PMID 34186270]; copper(II) sulfate [PMID 19549813]; decabromodiphenyl ether [PMID 31675489]; enzyme inhibitor [PMID 23301498]; ethanol [PMID 29432896]; fulvestrant [PMID 31601247]; isobutanol [PMID 29432896]; ivermectin [PMID 32959892]; sodium arsenite [PMID 29319823]; valproic acid [PMID 17292431, 25979313].